Relations of Homo sapiens DCAF4L1 in Comparative Toxicogenomics Database, through Pathway Commons

DCAF4L1 is affected by (-)-demecolcine [PMID 23649840]; Delta(9)-tetrahydrocannabinol [PMID 29691375]; Licochalcone B [PMID 33647349]; S-(1,2-dichlorovinyl)-L-cysteine [PMID 35811015]; aflatoxin B1 [PMID 27153756]; aristolochic acid A [PMID 33212167]; lipopolysaccharide [PMID 35811015]; niclosamide [PMID 36318118]; paracetamol [PMID 22230336]; trichostatin A [PMID 24935251]; valproic acid [PMID 24935251, 28001369, 29154799].